Signaling without Wnt (Canonical) ( Drosophila Wingless/Wnt signaling pathway Diagram )
Source: INOH, through Pathway Commons. Organism: Homo sapiens.
Genes (8): LEF1, TCF7, TCF7L1, TCF7L2, TLE1, TLE2, TLE3, TLE4
The pairs below are inferred automatically from reactions and complexes. Any citations are for those, not for the pair itself. Where INOH names a whole class, such as kinases, every member is listed, tested or not.

Binary relations derived from the pathway's reactions:
- Found in complexes with one another: LEF1, TLE1.
- Found in complexes with one another: LEF1, TLE2.
- Found in complexes with one another: LEF1, TLE3.
- Found in complexes with one another: LEF1, TLE4.
- Found in complexes with one another: TCF7, TLE1.
- Found in complexes with one another: TCF7, TLE2.
- Found in complexes with one another: TCF7, TLE3.
- Found in complexes with one another: TCF7, TLE4.
- Found in complexes with one another: TCF7L1, TLE1.
- Found in complexes with one another: TCF7L1, TLE2.
- Found in complexes with one another: TCF7L1, TLE3.
- Found in complexes with one another: TCF7L1, TLE4.
- Found in complexes with one another: TCF7L2, TLE1.
- Found in complexes with one another: TCF7L2, TLE2.
- Found in complexes with one another: TCF7L2, TLE3.
- Found in complexes with one another: TCF7L2, TLE4.